Glutamate Metabolism in Escherichia coli
Subsystem of Feist2007_EcMetabol_flux2 (BioModels MODEL3023641273), a genome-scale metabolic model of Escherichia coli. It holds 4 reactions and 7 genes.

1. glutaminase, EC 3.5.1.2
   L Glutamine + H2O => L Glutamate + Ammonium  (cytosol)
   Genes: pabB [b1812] or glsA [b0485] or glsB [b1524]

2. Glutamate Decarboxylase, EC 4.1.1.15
   L Glutamate + H => 4 Aminobutanoate + CO2  (cytosol)
   Genes: gadA [b3517] or gadB [b1493]

3. glutamate dehydrogenase NADP, EC 1.4.1.4
   L Glutamate + H2O + NADP+ <=> 2 Oxoglutarate + H + Nicotinamide adenine dinucleotide phosphate reduced + Ammonium  (cytosol)
   Genes: gdhA [b1761]

4. glutaminase, EC 3.5.1.2
   L Glutamine + H2O => L Glutamate + Ammonium  (periplasm)
   Genes: ansB [b2957] Closed in the default model.

Genes: gadA, gadB, gdhA, pabB, glsA, glsB, ansB